An enzyme

## Reaction
paromamine + O2 = 6'-dehydroparomamine + H2O2

## Reactions in KEGG
Paromamine + Oxygen <=> 6'-Dehydro-6'-oxoparomamine + Hydrogen peroxide (R08896)

## Substrates
paromamine; O2

## Products
6'-dehydroparomamine; H2O2

## Pathways
Neomycin, kanamycin and gentamicin biosynthesis (map00524)
Biosynthesis of secondary metabolites (map01110)

The enzyme described above: paromamine 6'-oxidase
EC 1.1.3.43
Class: Oxidoreductases > Acting on the CH-OH group of donors > With oxygen as acceptor
Systematic name: paromamine:oxygen 6'-oxidoreductase
Also called: btrQ (gene name); neoG (gene name); kanI (gene name); tacB (gene name); neoQ (obsolete gene name)

## Comment
Contains FAD. Involved in the biosynthetic pathways of several clinically important aminocyclitol antibiotics, including kanamycin, butirosin, neomycin and ribostamycin. Works in combination with EC 2.6.1.93, neamine transaminase, to replace the 6'-hydroxy group of paromamine with an amino group. The enzyme from the bacterium Streptomyces fradiae also catalyses EC 1.1.3.44, 6'''-hydroxyneomycin C oxidase.

## Orthologs
paromamine/lividamine 6'-oxidase (aprQ, K20577)
paromamine 6'-oxidase / 6'''-hydroxyneomycin C oxidase (neoG, neoQ, K20565)
paromamine 6'-oxidase (btrQ, K13552)
paromamine 6'-oxidase / 2'-deamino-2'-hydroxyparomamine 6'-oxidase (kanI, K20566)

## History
EC 1.1.3.43 created 2012

## References
Huang F et al. Elaboration of neosamine rings in the biosynthesis of neomycin and butirosin. Chembiochem 8:283-8 (2007) PMID:17206729
Yu Y et al. Biosynthesis of 3'-deoxy-carbamoylkanamycin C in a Streptomyces tenebrarius mutant strain by tacB gene disruption. J Antibiot (Tokyo) 61:63-9 (2008) PMID:18408324
Clausnitzer D et al. The oxidoreductases LivQ and NeoQ are responsible for the different 6'-modifications in the aminoglycosides lividomycin and neomycin. J Appl Microbiol 111:642-51 (2011) PMID:21689223
